# hsa-miR-101-3p
Type: microRNA
Organism: Homo sapiens
Identifier: URS00001230A0_9606

Targets:
- hsa-miR-101-3p (microRNA) represses the expression of ACKR3 by post transcriptional regulation. PMID 27904690
- hsa-miR-101-3p (microRNA) destabilizes PTX3 by post transcriptional regulation. PMID 39559327